# Straboviridae single-stranded DNA-binding protein
KEGG ortholog K18946
Symbol: gp32, ssb

Pathways
- Viral replication (map03240)

Functional classification
- KEGG Orthology (KO) > Brite Hierarchies > Viral protein families > Viral proteins
- Viral proteins > dsDNA viruses (phages) > Escherichia phage

References
- Perumal SK et al. Interaction of T4 UvsW helicase and single-stranded DNA binding protein gp32 through its carboxy-terminal acidic tail. J Mol Biol 425:2823-39 (2013) doi:10.1016/j.jmb.2013.05.012
